One subsystem of Canto-Encalada2022-FBA of simultaneous degradation of ammonia and pollutants (BioModels BIOMD0000001061), a genome-scale metabolic model of Nitrosomonas europaea: 18 reactions and 17 genes.
The model assigns no subsystems; reactions are grouped by the KEGG pathway of their KEGG reaction, so a group may be only a fragment of its pathway.

1. S-adenosylhomocysteine nucleosidase, EC 3.2.2.9
   S-Adenosyl-L-homocysteine + H2O => Adenine + S-Ribosyl-L-homocysteine  (cytosol)
   Genes: ALW85_RS10320

2. Aspartate kinase, EC 2.7.2.4
   L-Aspartate + ATP <=> 4-Phospho-L-aspartate + ADP  (cytosol)
   Genes: ALW85_RS11130

3. Aspartate-semialdehyde dehydrogenase, EC 1.2.1.11
   L-Aspartate 4-semialdehyde + Nicotinamide adenine dinucleotide phosphate + Phosphate <=> 4-Phospho-L-aspartate + H+ + Nicotinamide adenine dinucleotide phosphate - reduced  (cytosol)
   Genes: ALW85_RS03600

4. Homoserine dehydrogenase (NADPH), EC 1.1.1.3
   L-Homoserine + Nicotinamide adenine dinucleotide phosphate <=> L-Aspartate 4-semialdehyde + H+ + Nicotinamide adenine dinucleotide phosphate - reduced  (cytosol)
   Genes: ALW85_RS12350

5. Homoserine O trans acetylase, EC 2.3.1.31
   Acetyl-CoA + L-Homoserine <=> O Acetyl L homoserine + Coenzyme A  (cytosol)
   Genes: ALW85_RS11410

6. O acetylhomoserine  thiol  lyase, EC 2.5.1.49
   O Acetyl L homoserine + Hydrogen sulfide => Acetate + H+ + L-Homocysteine  (cytosol)
   Genes: ALW85_RS03655 or ALW85_RS08835

7. Cystathionine beta synthase, EC 4.2.1.22
   L-Homocysteine + L-Serine => L-Cystathionine + H2O  (cytosol)
   Genes: ALW85_RS07550

8. Cystathionine g lyase, EC 4.4.1.1
   L-Cystathionine + H2O => 2-Oxobutanoate + L-Cysteine + Ammonium  (cytosol)
   Genes: ALW85_RS03655

9. Cysteine Desulfhydrase, EC 4.4.1.1, 4.4.1.28, 4.4.1.8
   L-Cysteine + H2O => Hydrogen sulfide + Ammonium + Pyruvate  (cytosol)
   Genes: ALW85_RS12505

10. Cysteine synthase, EC 2.5.1.47, 2.5.1.65
   O-Acetyl-L-serine + Hydrogen sulfide => Acetate + L-Cysteine + H+  (cytosol)
   Genes: ALW85_RS07550

11. O-succinylhomoserine lyase (H2S), EC 2.5.1.-, 2.5.1.48
   Hydrogen sulfide + O-Succinyl-L-homoserine <=> H+ + L-Homocysteine + Succinate  (cytosol)
   Genes: ALW85_RS03655 or ALW85_RS08835

12. Methionine synthase, EC 2.1.1.13
   5-Methyltetrahydrofolate + L-Homocysteine => H+ + L-Methionine + 5,6,7,8-Tetrahydrofolate  (cytosol)
   Genes: ALW85_RS08475

13. Methionine adenosyltransferase, EC 2.5.1.6
   ATP + H2O + L-Methionine => S-Adenosyl-L-methionine + Phosphate + Diphosphate  (cytosol)
   Genes: ALW85_RS03450

14. Cystathionine b-lyase, EC 4.4.1.8
   L-Cystathionine + H2O => L-Homocysteine + Ammonium + Pyruvate  (cytosol)
   Genes: ALW85_RS12505

15. Serine O-acetyltransferase, EC 2.3.1.30
   Acetyl-CoA + L-Serine <=> O-Acetyl-L-serine + Coenzyme A  (cytosol)
   Genes: ALW85_RS03030 or ALW85_RS08825

16. Spermidine synthase, EC 2.5.1.16
   S-Adenosylmethioninamine + Putrescine => 5-Methylthioadenosine + H+ + Spermidine  (cytosol)
   Genes: ALW85_RS01830

17. L-cysteine sulfinic acid desulfurase, EC 4.1.1.12, 4.4.1.1
   2 H+ + 3-Sulfino-L-alanine => L-Alanine + Sulfur dioxide  (cytosol)
   Genes: ALW85_RS07570

18. L-methionine-S-oxide reductase, EC 1.8.4.13, 1.8.4.14
   Reduced thioredoxin + L-Methionine Sulfoxide => H2O + L-Methionine + Oxidized thioredoxin  (cytosol)
   Genes: ALW85_RS05390 and ALW85_RS08855

Genes: ALW85_RS10320, ALW85_RS03655, ALW85_RS08835, ALW85_RS03600, ALW85_RS11130, ALW85_RS12505, ALW85_RS07550, ALW85_RS12350, ALW85_RS11410, ALW85_RS03450, ALW85_RS08475, ALW85_RS03030, ALW85_RS08825, ALW85_RS01830, ALW85_RS07570, ALW85_RS05390, ALW85_RS08855

Subsystem: Cysteine and methionine metabolism